Automatic matches of the figure's words to Homo sapiens gene names (unchecked): APC, CD4, IFNG, IRAK1, TRAF6, BID, STAT1, JAK1, TOLLIP, MYD88, TRAF2, TRADD, FADD, FAS

Caption: Schematic representation of the auto-immune attack to the beta-cells in Type 1 diabetes mellitus. (A) At the early stages of insulitis, activated local antigen presenting cells (APC) recruit and activate CD4+ helper T-cells via migration to the pancreatic lymph node, presentation of beta-cells antigens, and release of chemokines/cytokines. (B) CD4+ helper T-cells, in turn, stimulate APC secretion of cytokines and nitric oxide. (C) Cytokines induce the secretion of chemokines by endothelial cells, which enhance the recruitment of immune cells into the islets and, together with cytokines, activate CD8+ cytotoxic T-cells. (D) The beta-cell themselves also secrete chemokines in response to viral infection, or cytokines, further enhancing the recruitment and activation of immune cells. Activated CD8+ cytotoxic T-cells, in turn, induce beta-cell apoptosis via (E) the Fas pathway and (F) the granzyme/perforin system. Cytokines also bind to receptors at the surface of beta-cells: (G) Interleukin-1β (IL-1β) activates nuclear factor κB (NF-κB) and the kinases protein kinase C (PKC), p38, and c-Jun N-terminal kinase (JNK). (H) Tumor necrosis factor α (TNF α) activates caspase-8, NF-κB and the mitogen-activated protein kinase (MAPK) p38 and JNK. (I) Interferon ϒ (IFNϒ) activates Stat-1 and the extracellular signal–regulated kinase (ERK). From reference 3 - Pirot P, Cardozo AK, Eizirk DL. Arq Bras Endocrinol Metab 2008;52(2):156-165.
Paper: Apoptosis of pancreatic β-cells in Type 1 diabetes. Tatsuo Tomita. Bosn J Basic Med Sci. 2017 Aug;17(3):183-193. PMC5581966, F1
Pathway figure: The auto-immune attack to the beta-cells in Type 1 diabetes mellitus
